fnr regulon
Bacillus subtilis 168, SubtiWiki

transcription regulator (Crp family)

Regulator gene: transcriptional regulator of anaerobic metabolism (FNR/CAP family)
Function: regulation of anaerobiosis, fermentation and overflow metabolism
Locus: BSU_37310

Activated targets (11):
Operon acoA-acoB-acoC-acoL
  - acoA (BSU_08060), acetoin dehydrogenase E1 component (TPP-dependent alpha subunit): indirect positive regulation
  - acoB (BSU_08070), acetoin dehydrogenase E1 component (TPP-dependent beta subunit): indirect positive regulation
  - acoC (BSU_08080), acetoin dehydrogenase E2 component (dihydrolipoamide acetyltransferase): indirect positive regulation
  - acoL (BSU_08090), acetoin dehydrogenase E3 component (dihydrolipoamide dehydrogenase): indirect positive regulation
- fnr (BSU_37310), transcription regulator (Crp family)
Operon narG-narH-narJ-narI
  - narG (BSU_37280), nitrate reductase (alpha subunit)
  - narH (BSU_37270), nitrate reductase (beta subunit)
  - narJ (BSU_37260), chaperone for the nitrate reductase (protein J)
  - narI (BSU_37250), nitrate reductase (gamma subunit)
- arfM (BSU_37290), unknown
Operon narK-fnr
  - narK (BSU_37320), nitrite extrusion protein
